Red rectangles for upregulation, the blue rectangle for downregulation
Molecular regulators of alcoholic liver disease: a comprehensive analysis of microRNAs and long non-coding RNAs. Lin Zhang, et al. Front Med (Lausanne). 2025;12(NA). PMC11931045, F2

The red rectangles for upregulation, the blue rectangle for downregulation.The red arrows for promotion, the blue arrows for inhibition.AIRN by promoting mTOR degradation, it further suppresses mitophagy and eventually leads to hepatocyte injury; LINC01093 Inhibition of hepatocyte apoptosis by inhibiting the ICAM-1-mediated NF- κ B signaling pathway;CRNDE promotes apoptosis of hepatocytes by altering MAPK activity. Moreover, CRNDE also activates cytokines such as IL-6, which participate in the inflammatory response

Possible Homo sapiens genes, matched automatically to the figure's text: AIRN, LINC01093, MTOR, ICAM1, CRNDE
